Relations of Homo sapiens SGIP1 in Comparative Toxicogenomics Database, through Pathway Commons
Gene-to-gene relations here were derived automatically, often by joining two papers through a shared chemical. They need not mean that one gene acts on the other.

SGIP1 is affected by 17beta-estradiol [PMID 20660070]; CGP 52608 [PMID 28238834]; aflatoxin B1 [PMID 30157460]; all-trans-retinoic acid [PMID 23724009]; arsenite(3-) [PMID 23974009]; atrazine [PMID 22378314]; benzo[a]pyrene [PMID 27901495]; benzo[a]pyrene diol epoxide I [PMID 20382639]; bis(2-ethylhexyl) phthalate [PMID 31163220]; bisphenol A [PMID 31601247]; cadmium atom [PMID 35301059]; cytarabine [PMID 21198554]; dioxygen [PMID 26516004]; doxorubicin [PMID 29803840, 30031762]; entinostat [PMID 27188386]; fulvestrant [PMID 31601247]; mifepristone [PMID 17584828]; paracetamol [PMID 29067470]; progesterone [PMID 20660070]; sunitinib [PMID 31533062]; triclosan [PMID 30510588]; valproic acid [PMID 24383497, 28001369].
SGIP1 is in a complex with RORA.